Curated chemical-gene interactions, Comparative Toxicogenomics Database
Organism: Rattus

Interactions in context:
- SLC9A1 protein results in decreased susceptibility to the compound (PMID 15801799)

Compound: Lactic Acid (MeSH D019344)
